(Gal)2 (GlcNAc)1 (LFuc)1
KEGG glycan G03269

## Properties
Mass: 691.6
Composition: (Gal)2 (GlcNAc)1 (LFuc)1

## Classification
Glycan epitopes [br08111.html]

## Cross-references
CCSD
GlyTouCan: G50899UD
JCGGDB: JCGG-STR010071
